MNXR173389: Protein-alpha-D-glucosyl-1,2-beta-D-galactosyl-L-hydroxylysine glucohydrolase

Reaction: beta-D-glucose + Protein beta-D-galactosyl-L-hydroxylysine = Protein alpha-D-glucosyl-1,2-beta-D-galactosyl-L-hydroxylysine + H2O
Mass and charge balanced.
EC numbers: 3.2.1.107 (protein-glucosylgalactosylhydroxylysine glucosidase)

The same reaction in each source database:
- ModelSEED rxn15473 (Protein-alpha-D-glucosyl-1,2-beta-D-galactosyl-L-hydroxylysine glucohydrolase; R04503): H2O + Protein alpha-D-glucosyl-1,2-beta-D-galactosyl-L-hydroxylysine = beta-D-Glucose + Protein beta-D-galactosyl-L-hydroxylysine
